Pathway: dimethylallyl diphosphate biosynthesis
Organism: Mycolicibacterium gilvum (strain PYR-GCK) (Mycobacterium gilvum (strain PYR-GCK))

Class: Isoprenoid biosynthesis

Sub-pathway: dimethylallyl diphosphate from (2E)-4-hydroxy-3-methylbutenyl diphosphate
Step 1 of 1: 4-hydroxy-3-methylbut-2-enyl diphosphate reductase, gene ispH (Mflv_2079), UniProt A4T986, EC 1.17.7.4
  isopentenyl diphosphate + 2 oxidized [2Fe-2S]-[ferredoxin] + H2O = (2E)-4-hydroxy-3-methylbut-2-enyl diphosphate + 2 reduced [2Fe-2S]-[ferredoxin] + 2 H(+) [RHEA:24488]
  dimethylallyl diphosphate + 2 oxidized [2Fe-2S]-[ferredoxin] + H2O = (2E)-4-hydroxy-3-methylbut-2-enyl diphosphate + 2 reduced [2Fe-2S]-[ferredoxin] + 2 H(+) [RHEA:24825]
  Cofactors: [4Fe-4S] cluster
  Function: Catalyzes the conversion of 1-hydroxy-2-methyl-2-(E)-butenyl 4-diphosphate (HMBPP) into a mixture of isopentenyl diphosphate (IPP) and dimethylallyl diphosphate (DMAPP). Acts in the terminal step of the DOXP/MEP pathway for isoprenoid precursor biosynthesis.
  Evidence for the pathway: by sequence model
